Target: p21 (RAC1) activated kinase 1
Class: enzyme
Family: PAKA subfamily
Genes: human PAK1; mouse Pak1; rat Pak1

Ligands:
- BJG-05-039 (allosteric modulator, negative; pIC50 6.6; human; PMID 36416208)
- compound 3 [PMID: 26191365] (allosteric modulator, negative, selective; pKd 8.1; human; PMID 26191365)
- FRAX486 (inhibitor, inhibition, family selective; pIC50 8.1; human; PMID 23509247)
- FRAX597 (inhibitor, inhibition, family selective; pIC50 8.1; human; PMID 23960073)
- IPA-3 (inhibitor, inhibition, selective; pIC50 5.6; human; PMID 18420139)
- Il-94 (inhibitor, inhibition; pKi 7.4; human; PMID 24900689)
- PF-3758309 (inhibitor, inhibition, non-selective; pKi 7.4; human; PMID 24432870)
- RKI-1447 (inhibitor, inhibition; pIC50 9.0; human; PMID 23275831)
- compound 1 [PMID: 20005102] (inhibitor, inhibition; pIC50 7.3; human; PMID 20005102)
- compound 4 [PMID: 24432870] (inhibitor, inhibition; pKi 5.3-5.3; human; PMID 26191365, 24432870)